MNXR166825: acetyl-CoA:(3S)-3,6-diaminohexanoate N6-acetyltransferase

Reaction: acetyl-CoA + (3S)-3,6-diaminohexanoate = H(+) + CoA + (3S)-6-acetamido-3-aminohexanoate
Mass and charge balanced.
Compounds:
- acetyl-CoA (MNXM1104266; chebi:57288), C23H34N7O17P3S, charge -4, SMILES CC(=O)SCCNC(=O)CCNC(=O)[C@H](O)C(C)(C)COP(=O)([O-])OP(=O)([O-])OC[C@H]1O[C@@H](N2C=NC3=C2N=CN=C3N)[C@H](O)[C@@H]1OP(=O)([O-])[O-]
- (3S)-3,6-diaminohexanoate (MNXM1865; chebi:57434), C6H15N2O2, charge 1, SMILES [NH3+]CCC[C@H]([NH3+])CC(=O)[O-]
- H(+) (MNXM1; mnx:PROTON), H, charge 1, SMILES [H+]
- CoA (MNXM727276; chebi:57287), C21H32N7O16P3S, charge -4, SMILES CC(C)(COP(=O)([O-])OP(=O)([O-])OC[C@H]1O[C@@H](N2C=NC3=C2N=CN=C3N)[C@H](O)[C@@H]1OP(=O)([O-])[O-])[C@@H](O)C(=O)NCCC(=O)NCCS
- (3S)-6-acetamido-3-aminohexanoate (MNXM745172; chebi:137165), C8H16N2O3, charge 0, SMILES CC(=O)NCCC[C@H]([NH3+])CC(=O)[O-]
EC numbers: 2.3.1.264 (beta-lysine N(6)-acetyltransferase)

The same reaction in each source database:
- KEGG R11701 (acetyl-CoA:(3S)-3,6-diaminohexanoate N6-acetyltransferase): Acetyl-CoA + (3S)-3,6-Diaminohexanoate <=> CoA + (3S)-6-Acetamido-3-aminohexanoate
- MetaCyc RXN-18530: L-beta-lysine + acetyl-CoA => N6-acetyl-L-beta-lysine + coenzyme A + H+
- Rhea 33019: (3S)-3,6-diaminohexanoate + acetyl-CoA = (3S)-6-acetamido-3-aminohexanoate + CoA + H(+)
- ModelSEED rxn44215: Acetyl-CoA + L-beta-Lysine = CoA + H+ + (3S)-6-acetamido-3-aminohexanoate
